Ganglioside GT1a(d18:0)
=======================

SwissLipids class SLM:000758583.
Synonyms: N-acetyl-alpha-neuraminosyl-(2->8)-N-acetyl-alpha-neuraminosyl-(2->3)-beta-D-galactosyl-(1->3)-N-acetyl-beta-D-galactosaminyl-(1->4)-[N-acetyl-alpha-neuraminosyl-(2->3)]-beta-D-galactosyl-(1->4)-beta-D-glucosyl-(1<->1')-ceramide(d18:0)(3-)
Parent class: Ganglioside GT1a
Formula: C78H129N5O47R
SMILES: [C@@]1(O[C@H]2[C@H]([C@H](O[C@H]([C@@H]2O)O[C@@H]3[C@H](O[C@@H](OC[C@@H]([C@@H](CCCCCCCCCCCCCCC)O)NC(=O)*)[C@@H]([C@H]3O)O)CO)CO)O[C@H]4[C@@H]([C@H]([C@@H](O)[C@H](O4)CO)O[C@H]5[C@@H]([C@@H](O[C@]6(O[C@]([C@@H]([C@H](C6)O)NC(C)=O)([C@@H]([C@H](O[C@]7(O[C@]([C@@H]([C@H](C7)O)NC(C)=O)([C@@H]([C@@H](CO)O)O)[H])C(=O)[O-])CO)O)[H])C([O-])=O)[C@H]([C@H](O5)CO)O)O)NC(C)=O)(O[C@]([C@H](NC(=O)C)[C@H](C1)O)([C@@H]([C@H](O)CO)O)[H])C([O-])=O
ChEBI: CHEBI:141720
Lipid structures in the class: 85